Cytoscape session with ENViz application running
ENViz: a Cytoscape App for integrated statistical analysis and visualization of sample-matched data with multiple data types. Israel Steinfeld, et al. Bioinformatics. 2015 May 15;31(10):1683-1685. PMC4426829, F1

Cytoscape session with ENViz application running. (a) Interactive legend, Analysis, and Visualization control panels. The Interactive legend shows a schematic of the analysis and the overview of the data loaded into Cytoscape for ENViz analysis. The Analysis panel controls data input and analysis parameter settings. The Visualization panel controls the significance threshold for the enrichment network generation and the color coding of the annotation categories based on enrichment scores. (b) Bi-partite network for enrichment analysis of breast cancer data. Nodes in this network correspond to WikiPathways (colored yellow->red) and miRNAs (gray), and edges represent significant enrichments of genes in the pathway correlated (red) or anti-correlated (blue) to the miRNA. (c) Cell Cycle WikiPathway with genes color coded according to their correlation to mir-301 b. (d) GO terms enriched in genes correlated to miR-150
